MNXR119078: reaction in the MetaNetX namespace

Reaction: 4 CO2 (MNXM13) + NH4(+) (MNXM729302) = 3-aminobutan-2-ol (MNXM147766) + O2 (MNXM735438) + H2O (WATER)
Not balanced or not checked.
Compounds:
- CO2 (MNXM13; chebi:16526), CO2, charge 0, SMILES O=C=O
- NH4(+) (MNXM729302; chebi:28938), H4N, charge 1, SMILES [H][N+]([H])([H])[H]
- 3-aminobutan-2-ol (MNXM147766; chebi:195440), C4H12NO, charge 1, SMILES CC([NH3+])C(C)O
- O2 (MNXM735438; chebi:15379), O2, charge 0, SMILES O=O
- H2O (WATER; mnx:WATER), H2O, charge 0, SMILES [H]O[H]

The same reaction in each source database:
- MetaCyc RXN-15019: 3-amino-2-butanol + H2O + dioxygen => 4 CO2 + ammonium
- ModelSEED rxn45570: H2O + O2 + 3-amino-2-butanol = 4 CO2 + NH3
